XLF-III-43
Rattus norvegicus, Comparative Toxicogenomics Database, MeSH C548351

Interactions in context:
- XLF-III-43 inhibits the reaction [Streptozocin results in increased expression of CCN2 protein] (PMID 19895808)
- XLF-III-43 inhibits the reaction [Streptozocin results in increased expression of FN1 protein] (PMID 19895808)
- XLF-III-43 inhibits the reaction [Streptozocin results in increased expression of TGFB1 protein] (PMID 19895808)
